Organism: Citrobacter koseri (strain ATCC BAA-895 / CDC 4225-83 / SGSC4696)

Sub-pathway: CMP-3-deoxy-D-manno-octulosonate from 3-deoxy-D-manno-octulosonate and CTP
Step 1 of 1: 3-deoxy-manno-octulosonate cytidylyltransferase, gene kdsB (CKO_02152), UniProt A8AIG3, EC 2.7.7.38
  3-deoxy-alpha-D-manno-oct-2-ulosonate + CTP = CMP-3-deoxy-beta-D-manno-octulosonate + diphosphate [RHEA:23448]
  Location: Cytoplasm
  Function: Activates KDO (a required 8-carbon sugar) for incorporation into bacterial lipopolysaccharide in Gram-negative bacteria.
  Evidence for the pathway: by sequence model

Pathway: CMP-3-deoxy-D-manno-octulosonate biosynthesis (nucleotide-sugar biosynthesis) in Citrobacter koseri (strain ATCC BAA-895 / CDC 4225-83 / SGSC4696).
